L-isoleucine biosynthesis in Haloarcula marismortui (strain ATCC 43049 / DSM 3752 / JCM 8966 / VKM B-1809) (Halobacterium marismortui)

Class: Amino-acid biosynthesis

Sub-pathway: L-isoleucine from 2-oxobutanoate
Step 2 of 4: Ketol-acid reductoisomerase (NADP(+)), gene ilvC (rrnAC0332), UniProt Q5V520, EC 1.1.1.86
  (2R)-2,3-dihydroxy-3-methylbutanoate + NADP(+) = (2S)-2-acetolactate + NADPH + H(+) [RHEA:22068]
  (2R,3R)-2,3-dihydroxy-3-methylpentanoate + NADP(+) = (S)-2-ethyl-2-hydroxy-3-oxobutanoate + NADPH + H(+) [RHEA:13493]
  Cofactors: Mg(2+)
  Evidence for the pathway: by sequence model
Step 3 of 4: Dihydroxy-acid dehydratase, gene ilvD (rrnAC0302), UniProt Q5V545, EC 4.2.1.9
  (2R)-2,3-dihydroxy-3-methylbutanoate => 3-methyl-2-oxobutanoate + H2O [RHEA:24809]
  (2R,3R)-2,3-dihydroxy-3-methylpentanoate => (S)-3-methyl-2-oxopentanoate + H2O [RHEA:27694]
  Cofactors: [2Fe-2S] cluster, Mg(2+)
  Evidence for the pathway: by sequence model
